# The Claudin Tight Junction (Claudin1) Family (TC 1.H.1)

Transporter Classification Database family. Class 1: Channels/Pores; subclass 1.H: Paracellular Channels. Superfamily: Tetraspan Junctional Complex Protein or MARVEL (4JC) Superfamily. 34 transport systems.

1.H.1.1.1  Claudin 16 (CLDN16; Paracellin) (defects in CLDN16 are the cause of familial hypomagnesemia with hypercalciuria and nephrocalcinosis (FHHNC) (primary hypomagnesemia) (Hou et al., 2007; Ikari et al., 2008). Forms a Mg2+/Ca2+-selective pore together with Claudin-3 and Claudin-19 (Brandao et al. 2012; Milatz et al. 2017). The tight junction archetecture and constituent proteins have been reviewed (Van Itallie and Anderson 2014). Claudin-16 and -19 form a stable dimer through cis-association of transmembrane domains 3 and 4, and mutations disrupting the claudin-16/19 cis-interaction increase tight junction ultrastructural complexity but reduce tight junction permeability (Gong et al. 2015).
  Example: Cldn 16 of Homo sapiens (Q9Y5I7) [Animals]
  Substrates: monoatomic dication
  Protein: CLDN16 (Q9Y5I7) - Claudin-16 - Homo sapiens (Human) - 4 TMS - Cell junction / Multi-pass membrane protein
  OMIM: 248250, 603959
  PMIDs: 10390358, 15489334, 10878661, 11518780
  Pfam: PF00822

1.H.1.1.2  Claudin 7 (anion selective; Angelow et al., 2008). 25% identity with Cldn 16; down regulated in breast cancer. In urothelial tumors, REG1A expression and loss of claudin 7 may be markers of prognosis that predict tumor recurrence (Yamuç et al. 2022).
  Example: Cldn 7 of Homo sapiens (O95471) [Animals]
  Substrates: anion
  Protein: CLDN7 (O95471) - Claudin-7 - Homo sapiens (Human) - 4 TMS - Cell junction / Multi-pass membrane protein
  OMIM: 609131
  PMIDs: 14702039, 15489334, 14502431, 12673207
  Pfam: PF00822

1.H.1.1.3  Claudin 22 (function unknown; distantly related to most claudins)AnimalsCldn 22 of Homo sapiens (Q8N7P3)
  Substrates: ion
  Protein: CLDN22 (Q8N7P3) - Claudin-22 - Homo sapiens (Human) - 4 TMS - Cell junction / Multi-pass membrane protein
  PMIDs: 15815621, 14702039
  Pfam: PF00822

1.H.1.1.4  Claudin 23 (function unknown; distantly related to most claudins including Cldn 22). Related to cancer invasion/metastasis; it may regulate these phenomena through activation of the MEK signalling pathway in pancreatic cancer (Wang et al., 2010). Shows reduced levels in atopic dermatitis (De Benedetto et al., 2011).
  Example: Cldn 23 of Homo sapiens (Q96B33) [Animals]
  Protein: CLDN23 (Q96B33) - Claudin-23 - Homo sapiens (Human) - 3 TMS - Cell junction / Multi-pass membrane protein
  OMIM: 609203
  PMIDs: 15489334, 12736707, 18083107
  Pfam: PF00822

1.H.1.1.5  Claudin-19 (Cldn19) (interacts with Cldn3 and Cldn16 to form divalent cation (Mg2+ and Ca2+)-selective tight junctions; mutations in both proteins can give rise to hypomagnesemia with hypercalciuria and nephrocalcinosis (FHHNC), an inherited disorder (Hou et al., 2008). Claudins 16 and 19 belong to the PMP22-Claudin subfamily. The structure of Claudin 19 with Clostridium perfringens enterotoxin bound (3.7Å resolution) revelaed interactions with the two extracellular loops of the claudin giving rise to helix displacement as the mechanism of tight junction disruption (Saitoh et al. 2015). Claudin-16 and -19 form a stable dimer through cis-association of transmembrane domains 3 and 4, and mutations disrupting the claudin-16/19 cis-interaction increase tight junction ultrastructural complexity but reduce its permeability (Gong et al. 2015).
  Example: Cldn19 of Homo sapiens (Q8N6F1) [Animals]
  Substrates: calcium(2+), magnesium(2+)
  Protein: CLDN19 (Q8N6F1) - Claudin-19 - Homo sapiens (Human) - 5 TMS - Cell junction / Multi-pass membrane protein
  OMIM: 248190, 610036
  PMIDs: 14702039, 15489334, 17033971
  Pfam: PF00822

1.H.1.1.6  Claudin 4 (209aas) forms paracellular chloride channels in the kidney collecting duct and requires Claudin 8 for tight junctions localization (Hou et al., 2010).
  Example: Cldn4 of Homo sapiens (O14493) [Animals]
  Substrates: chloride
  Protein: CLDN4 (O14493) - Claudin-4 - Homo sapiens (Human) - 4 TMS - Cell junction
  Structures: 5b2g
  PMIDs: 9334247, 15489334
  Pfam: PF00822

1.H.1.1.7  Claudin 8 (225aas) is required for localization of Claudin 4 (TC# 1.H.1.1.6) to the kidney tight junctions (Hou et al., 2010). Bartter's syndrome patients have a single nucleotide substitution of C for T at position 451 of the claudin-8 gene sequence that changes the amino acid residue from serine to proline at position 151 in the second extracellular domain of the claudin-8 gene (Chen et al., 2009). Interactions between epithelial sodium channel gamma-subunit and claudin-8 modulates paracellular sodium permeability in the renal collecting duct (Sassi et al. 2020).
  Example: Cldn8 of Homo sapiens (P56748) [Animals]
  Substrates: ion
  Protein: CLDN8 (P56748) - Claudin-8 - Homo sapiens (Human) - 5 TMS - Cell junction
  PMIDs: 12975309, 10830953, 15489334, 17287494
  Pfam: PF00822

1.H.1.1.8  PM22_Claudin family (CLDN_18A2.1; CRA_C; 264 aas). It is 88% identical to the human ortholog, CLDN18 of 261 aas and 4 TMSs (P56856). The human CLDN18.1 attenuates malignant properties including xenograft tumor growth in vivo as well as cell proliferation, migration, invasion and anchorage-independent colony formation in vitro (Luo et al. 2018). A transmembrane scaffold from CD20 helps recombinant expression of a chimeric claudin 18.2 in an in vitro coupled transcription and translation system (Wang et al. 2024).
  Example: Claudin-18A2.1 of Mus musculus (P56857) [Animals]
  Substrates: ion
  Protein: Cldn18 (P56857) - Claudin-18 - Mus musculus (Mouse) - 5 TMS - Cell junction / Multi-pass membrane protein
  PMIDs: 11585919, 17203969
  Pfam: PF00822

1.H.1.1.9  Claudin 15 (with a cation selective paracellular channel (Angelow et al., 2008). Claudin-15 is highly expressed in the intestine where it forms efficient Na+ channels and Cl- barriers. The permeation process of Na+, K+, and Cl- ions inside a refined structural model of a claudin-15 paracellular channel was investigated using all-atom molecular dynamics simulations in a double-bilayer (Alberini et al. 2018). The channel allows the passage of the two physiological cations while excluding chloride with 30x selectivity. These features are generated by the action of several acidic residues, in particular, the ring of D55 residues which is located at the narrowest region of the pore, in correspondence with the energy minimum for cations and the peak for chloride. Claudin-15 thus regulates tight junction selectivity by invoking the experimentally determined role of the acidic residues (Alberini et al. 2018). Water and small cations can pass through the channel, but larger cations, such as tetramethylammonium, do not (Samanta et al. 2018). TMS 3 plays a role in claudin-15 strand flexibility (Fuladi et al. 2022). Specifically, the kink in TMS 3 skews the rotational flexibility of claudin-15 in the strands and limits their fluctuation (Fuladi et al. 2022).
  Example: Cldn15 of Homo sapiens (P56746) [Animals]
  Substrates: cation
  Protein: CLDN15 (P56746) - Claudin-15 - Homo sapiens (Human) - 4 TMS - Cell junction / Multi-pass membrane protein
  PMIDs: 14702039, 19690332
  Pfam: PF00822

1.H.1.1.10  Claudin 10a (Claudin-10a; isoform 1) has an anion-selective paracellular channel (Angelow et al., 2008) while Claudin 10b (Claudin-10b; isoform 2) has a cation-selective paracellular channel (Milatz and Breiderhoff 2017).
  Example: Cldn10a of Mus musculus (Q9Z0S6) [Animals]
  Substrates: anion, cation
  Protein: Cldn10 (Q9Z0S6) - Claudin-10 - Mus musculus (Mouse) - 5 TMS - Cell junction / Multi-pass membrane protein
  PMIDs: 15489334
  Pfam: PF00822

1.H.1.1.11  Claudin 2 (Claudin-2; CLDN2) (forms narrow, fluid filled, water-permeable cation-selective paracellular pores) (Angelow et al., 2008; Yu et al., 2009). It is a dimer in a high molecular weight protein complex (Van Itallie et al. 2011; Krug et al. 2014). Transports Na+, K+, Ca2+ smal organic molecules and water through the paracellular channel (Fromm et al. 2017). Site-specific distributions of claudin-2- and claudin-15-based paracellular channels drive their organ-specific functions in the liver, kidney, and intestine (Tanaka et al. 2017). Disruption of the gastrointestinal epithelial barrier is a hallmark of chronic inflammatory bowel diseases (IBDs), and in the intestines of patients with IBDs, the expression of CLDN2 is upregulated (Takigawa et al. 2017). Leu increases Ca2+ flux through cellular redistribution of Cldn-2 to the tight junction membrane (Gaffney-Stomberg et al. 2018).
  Example: Cldn2 of Mus musculus (O88552) [Animals]
  Substrates: sodium(1+), potassium(1+), calcium ion, cation, water
  Protein: Cldn2 (O88552) - Claudin-2 - Mus musculus (Mouse) - 5 TMS - Cell junction / Multi-pass membrane protein
  Structures: 4P5H
  PMIDs: 9647647, 16141072, 15489334, 10508613, 10562289, 10601346, 11934881
  Pfam: PF00822

1.H.1.1.12  Claudin-15 of 227 aas and 4 TMSs, Cldn15. Suzuki et al. 2013 reported the crystal structure of mouse claudin-15 at a resolution of 2.4 angstroms. The structure revealed a characteristic β-sheet fold consisting of two extracellular segments anchored to a transmembrane four-helix bundle by a consensus motif. Potential paracellular pathways with distinctive charges on the extracellular surface provided insight into the molecular basis of ion homeostasis across tight junctions. Site-specific distributions of claudin-2- and claudin-15-based paracellular channels drive their organ-specific functions in the liver, kidney, and intestine (Tanaka et al. 2017). A model of the claudin-15-based paracellular channel has been presented (Alberini et al. 2017).
  Example: Cldn15 of Mus musculus [Animals]
  Substrates: ion
  Protein: Cldn15 (Q9Z0S5) - Claudin-15 - Mus musculus (Mouse) - 4 TMS - Cell junction
  Structures: 4P79

1.H.1.1.13  Claudin 17 (Cluadin-17; CLDN17) of 224 aas and 4 TMSs. Selectively permeable to anions (Krug et al. 2014).
  Example: CLDN17 of Homo sapiens
  Substrates: anion
  Protein: CLDN17 (P56750) - Claudin-17 - Homo sapiens (Human) - 5 TMS - Cell junction

1.H.1.1.14  Claudin-1 (CLDN1) of 211 aas. Forms homoligomers as well as heterooligomers with Claudin-3 (Milatz et al. 2015). Claudins function as major constituents of the tight junction complexes that regulate the permeability of epithelia. While some claudin family members play essential roles in the formation of impermeable barriers, others mediate the permeability to ions and small molecules. Often, several claudin family members are coexpressed and interact with each other, and this determines the overall permeability. CLDN1 is required to prevent the paracellular diffusion of small molecules through tight junctions in the epidermis and is required for the normal barrier function of the skin (Kirschner et al. 2013). It influences stratum corneum (SC) proteins important for SC water barrier function, and is crucial for TJ barrier formation for allergen-sized macromolecules (Kirschner et al. 2013).
  Example: Claudin-1 of Homo sapiens
  Substrates: ion
  Protein: CLDN1 (O95832) - Claudin-1 - Homo sapiens (Human) - 4 TMS - Cell junction

1.H.1.1.15  Claudin-3 (CLDN3) of 220 aas. Forms homooligomers as well as heterooligomers with CLNVN1 (Milatz et al. 2015). Also forms hetero-oligomers with Claudin-16 and Claudin-19 which are divalent cation (Ca2+ and Mg2+)-selective (Milatz et al. 2017). The crystal structure of claudin-3 at 3.6 A resolution reveals that the third TMS is bent compared with that of other subtypes, and strand formation - straight or curvy strands - observed in native epithelia results in different morphologies (Nakamura et al. 2019).
  Example: CLDN3 of Homo sapiens [.]
  Substrates: calcium(2+), magnesium(2+)
  Protein: CLDN3 (O15551) - Claudin-3 - Homo sapiens (Human) - 4 TMS - Cell junction

1.H.1.1.16  Claudin 5 of 218 aas and 4 TMSs. Plays an important role in the tight junctions that comprise the blood-brain barrier (BBB) (Irudayanathan et al. 2015). Polyinosinic-polycytidylic acid [Poly(I:C)], a synthetic analog of viral double-stranded RNA (dsRNA) commonly used to simulate viral infections, decreases the expression of claudin-5, and gives rise to increased endothelial permeability (Huang et al. 2016). DNA methylation plays an important role in regulating BBB repair after stroke, through regulating processes associated with BBB restoration and prevalently with processes enhancing BBB injury (Phillips et al. 2023). It may have 4 C-terminal TMSs. Wine-processed Chuanxiong Rhizoma enhances efficacy of aumolertinib against EGFR mutant non-small cell lung cancer xenografts in nude mouse brain (Niu et al. 2023).
  Example: Claudin-5 of Homo sapiens
  Substrates: ion
  Protein: CLDN5 (O00501) - Claudin-5 - Homo sapiens (Human) - 4 TMS - Cell junction

1.H.1.1.17  Claudin 10b of 233 aas and 4 TMSs with a monovalent cation-selective paracellular channel (Milatz and Breiderhoff 2017).
  Example: Claudin 10b of Danio rerio (Zebrafish) (Brachydanio rerio)
  Substrates: cation
  Protein: A8WGR6 - Claudin - Danio rerio (Zebrafish) - 4 TMS - Cell membrane / Multi-pass membrane protein

1.H.1.1.18  Claudin 18-like protein of 411 aas and 5 or 6 TMSs in a 1 + 2 + 2 +1 or 1 + 1 + 2 + 1 TMS arrangement, respectively.
  Example: Claudn-18-like protein of Scleropages formosus (Asian bonytongue)
  Protein: KPP61858.1 - claudin-18-like - Scleropages formosus - 6 TMS

1.H.1.1.19  Claudin-9, CLDN9, of 217 aas and 4 or 5 TMSs. It plays a major role in tight junction-specific obliteration of the intercellular space, through calcium-independent cell-adhesion activity. It acts as a receptor for hepatitis C virus (HCV) entry into hepatic cells. It's expression in breast cancer has been evaluated, and its signifucabce with respect to its impact on drug resistance has been reported (Zhuang et al. 2023).
  Example: CDN9 of Homo sapiens
  Substrates: ion
  Protein: CLDN9 (O95484) - Claudin-9 - Homo sapiens (Human) - 5 TMS - Cell junction

1.H.1.2.1  Epithelial membrane protein2 EMP2. This protein interconnects the Claudin superfamily with the LACC (SUR7) family (1.A.81) of mating-dependent 4TMS Ca2+ channels in fungi and the 4TMS Ca2+ channel auxiliary subunit γ1-γ8 (CCAγ) family of animals (8.A.16).
  Example: EMP2 of Mus musculus (Q8CGC1) [Animals]
  Substrates: calcium(2+)
  Protein: Q8CGC1 - Epithelial membrane protein 2 - Mus musculus (Mouse) - 4 TMS

1.H.1.2.2  Peripheral myelin protein 22, PMP22 of 160 aas and 4 TMSs. May be involved in growth regulation and myelinization in the peripheral nervous system (Magyar et al. 1997). PMP22 associates with MPZ via their transmembrane domains, and disrupting this interaction causes a loss-of-function phenotype similar to hereditary neuropathy associated with liability to pressure palsies (Pashkova et al. 2023).
  Example: PMP22 of Homo sapiens
  Substrates: ion
  Protein: PMP22 (Q01453) - Peripheral myelin protein 22 - Homo sapiens (Human) - 4 TMS - Cell membrane / Multi-pass membrane protein

1.H.1.3.1  Claudin family protein (related to Sur7; TC# 1.A.81)
  Example: Sur7 family protein of Cryptococcus formans [Fungi]
  Substrates: ion
  Protein: Q55HH6 - Putative uncharacterized protein - Cryptococcus neoformans var. neoformans serotype D (strain B-3501A) - 4 TMS

1.H.1.4.1  Putative 5 TMS Claudin family member, distantly related to Sur7 in family 1.A.81.
  Example: Claudin-like protein of Neurospora crassa [Fungi]
  Substrates: ion
  Protein: NCU03601 (F5H8T9) - Putative uncharacterized protein - Neurospora crassa (strain ATCC 24698 / 74-OR23-1A / CBS 708.71 / DSM 1257 / FGSC 987) - 5 TMS

1.H.1.4.2  Protein up-regulated during nitrogen stress 1, PUN1 (YLR414c). Colocalizes with Sur7 in punctate patches of the plasma membrane.
  Example: PUN1 of Saccharomyces cerevisiae [Yeast]
  Substrates: ion
  Protein: PUN1 (Q06991) - Protein PUN1 - Saccharomyces cerevisiae (strain ATCC 204508 / S288c) (Baker's yeast) - 5 TMS - Cell membrane / Multi-pass membrane protein

1.H.1.4.3  Uncharacterized protein
  Example: UP of Aspergillus niger [Fungi]
  Protein: G3XZI4 - Putative uncharacterized protein - Aspergillus niger (strain ATCC 1015 / CBS 113.46 / FGSC A1144 / LSHB Ac4 / NCTC 3858a / NRRL 328 / USDA 3528.7) - 5 TMS

1.H.1.4.4  4 TMS uncharacterized protein
  Example: UP of Saccharomyces cerevisiae [Yeast]
  Protein: YKL187C (P34231) - Uncharacterized protein YKL187C - Saccharomyces cerevisiae (strain ATCC 204508 / S288c) (Baker's yeast) - 5 TMS - Mitochondrion

1.H.1.4.5  Uncharacterized protein
  Example: UP of Aspergillus oryzae [Fungi]
  Protein: Q2TX92 - Predicted protein - Aspergillus oryzae (strain ATCC 42149 / RIB 40) (Yellow koji mold) - 4 TMS

1.H.1.4.6  Ecm7, (448aas; 4 TMS), is a member of the PMP-22/EMP/MP20 Claudin superfamily of transmembrane proteins that includes gamma-subunits of voltage-gated calcium channels. It appears to interact with Mid1 and regulate the activity of the Cch1/Mid1 channel (TC# 1.A.1.11.10; Martin et al., 2011). Ecm7p is related to members of TC families 1.H.1, 1.H.2 and 1.A.81.
  Example: Ecm7 of Saccharomyces cerevisiae [Fungi]
  Substrates: calcium(2+)
  Protein: ECM7 (Q06200) - Protein ECM7 - Saccharomyces cerevisiae (strain ATCC 204508 / S288c) (Baker's yeast) - 4 TMS - Membrane / Multi-pass membrane protein

1.H.1.5.1  β-type IP39 protein of 264 aas and 4 TMSs in a 1 3 TMS arrangement. Euglenoid flagellates have striped surface structures comprising pellicles, which allow the cell shape to vary from rigid to flexible during the characteristic movement of the flagellates. In Euglena gracilis, the pellicular strip membranes are covered with paracrystalline arrays of a major integral membrane protein, IP39, a four TMS protein with the conserved sequence motif of the PMP-22/EMP/MP20/Claudin superfamily. Suzuki et al. 2013 reported the three-dimensional structure of Euglena IP39 determined by electron crystallography. Two-dimensional crystals of IP39 formed a striated pattern of antiparallel double-rows in which trimeric IP39 units are longitudinally polymerised, resulting in continuously extending zigzag-shaped lines. Structural analysis revealed an asymmetric molecular arrangement in the trimer, suggesting that at least four different interactions between neighbouring protomers are involved. A combination of such multiple interactions would be important for linear strand formation of membrane proteins in a lipid bilayer (Suzuki et al. 2013).
  Example: IP39 of Euglena gracilis [Euglenozoa]
  Substrates: ion
  Protein: Q65Z38 - Beta-type IP39 - Euglena gracilis - 4 TMS

1.H.1.5.2  α-type IP39 protein of 263 aas. Nearly identical to 1.H.1.5.1. The low resolution 3-d structure is available (Suzuki et al. 2013).
  Example: IP39 of Euglena gracilis [Euglenozoa]
  Substrates: ion
  Protein: Q65Z39 - Alpha-type IP39 - Euglena gracilis - 5 TMS

1.H.1.6.1  Claudin-like protein (shows similarity to members of both 1.H.1 and 1.H.2).
  Example: Claudin-like protein of Ciona intestinalis (sea squirt) (F6YNZ8) [Ascidians (Chordate invertebrates)]
  Substrates: ion
  Protein: LOC100175559 (F6YNZ8) - Uncharacterized protein - Ciona intestinalis (Transparent sea squirt) - 4 TMS

1.H.1.6.2  Epithelial membrane protein 1-like of 164 aas and 4 TMSs in a 1 + 3 TMS arrangement.
  Example: EMP1 of Pomacea canaliculata
  Protein: XP_025091616.1 - epithelial membrane protein 1-like - Pomacea canaliculata - 4 TMS

1.H.1.7.1  Sur7p Ca2+ channel (4TMSs); affects sphingolipid metabolism and is involved in sporulation (Young et al., 2002). Related proteins contribute to secretion, biofilm formation and macrophage killing (see 1.A.81.3.2; Bernardo and Lee, 2010).
  Example: Sur7p of Saccharomyces cerevisiae (P54003) [Fungi]
  Substrates: calcium(2+)
  Protein: SUR7 (P54003) - Protein SUR7 - Saccharomyces cerevisiae (strain ATCC 204508 / S288c) (Baker's yeast) - 4 TMS - Cell membrane / Multi-pass membrane protein

1.H.1.7.2  4TMS Sur7 family cortical patch protein. Contributes to secretion, biofilm formation and macrophage killing (Bernardo and Lee, 2010).
  Example: Sur7p of Candida albicans (Q5A4M8) [Yeast]
  Substrates: ion
  Protein: SUR7 (Q5A4M8) - Protein SUR7 - Candida albicans (strain SC5314 / ATCC MYA-2876) (Yeast) - 4 TMS